FYN: innate immunity interactions
Curated in InnateDB. Organism: Homo sapiens.

- CTLA4 physically associates with FYN (physical association). coimmunoprecipitation, epithelial cell, embryonic kidney cell line, PMID 9712716
- CTLA4 physically associates with FYN (physical association). coimmunoprecipitation, fibroblast, kidney, PMID 9712716